Triacylglycerol lipase SDP1L (SDP1L, UniProt Q9M1I6)

Organism: Arabidopsis thaliana
EC: 3.1.1.3

Reactions catalysed:
Cholesteryl ester + Water => Cholesterol + Fatty Acid

Function:
May be involved in the release of fatty acids from the oil body in germinating seedlings. Can hydrolyze triacylglycerols in vitro.